Reaction: 2 tetracosanoyl-CoA = 3 R group 5 Coenzyme A homo sapiens
Not balanced or not checked.
Compounds:
- tetracosanoyl-CoA (MNXM1104012; chebi:65052), C45H78N7O17P3S, charge -4, SMILES CCCCCCCCCCCCCCCCCCCCCCCC(=O)SCCNC(=O)CCNC(=O)[C@H](O)C(C)(C)COP(=O)([O-])OP(=O)([O-])OC[C@H]1O[C@@H](N2C=NC3=C2N=CN=C3N)[C@H](O)[C@@H]1OP(=O)([O-])[O-]
- R group 5 Coenzyme A homo sapiens (MNXM4800; biggM:R5coa_hs)

The same reaction in each source database:
- BiGG: 1.5 R group 5 Coenzyme A homo sapiens = Lignocericyl coenzyme A

Names: R group artificial flux

Source identifiers: BiGG ARTFR51
MetaNetX MNXR96019
